Reaction: (7Z,10Z,13Z,16Z)-docosatetraenoyl-CoA [side 1] = (7Z,10Z,13Z,16Z)-docosatetraenoyl-CoA [side 2]
Mass and charge balanced. Transport between compartments.
Compounds:
- (7Z,10Z,13Z,16Z)-docosatetraenoyl-CoA (MNXM1104760; chebi:73856), C43H66N7O17P3S, charge -4, SMILES CCCCC/C=C\C/C=C\C/C=C\C/C=C\CCCCCC(=O)SCCNC(=O)CCNC(=O)[C@H](O)C(C)(C)COP(=O)([O-])OP(=O)([O-])OC[C@H]1O[C@@H](N2C=NC3=C2N=CN=C3N)[C@H](O)[C@@H]1OP(=O)([O-])[O-]

The same reaction in each source database:
- BiGG: Adrenyl coenzyme A [peroxisome] = Adrenyl coenzyme A [cytosol]
- VMH: adrenyl coenzyme A [cytosol] => adrenyl coenzyme A [peroxisome]

Names: Fatty acid intracellular transport

Source identifiers: BiGG ADRNCOAtx, VMH ADRNCOAtx
MetaNetX MNXR95485
